Curated chemical-gene interactions, Comparative Toxicogenomics Database
Organism: Caenorhabditis elegans

The compound results in increased activity of protein:
- daf-16, skn-1 (PMID 30261343)

Effects on cell and tissue processes:
- [the compound results in increased response to stress] which affects determination of adult lifespan, in Tissues (PMID 30261343)
- the compound results in increased positive regulation of protein localization to nucleus, in Tissues (PMID 30261343)
- [the compound results in increased positive regulation of protein localization to nucleus] which affects the localization of DAF-16 protein, in Tissues (PMID 30261343)
- the compound results in increased response to stress, in Tissues (PMID 30261343)

Compound: diethyl maleate (MeSH C014476)
